# vesicle-associated membrane protein 1
KEGG ortholog K08510
Symbol: VAMP1

[Pathways]
SNARE interactions in vesicular transport (map04130)

[Diseases]
Congenital myasthenic syndrome (H00770)
Spastic ataxia (H01351)

[Functional classification]
KEGG Orthology (KO) > Brite Hierarchies > Protein families: genetic information processing > Membrane trafficking
Membrane trafficking > SNARE > VAMP, Ykt6, Sec22 (R) > VAMP

[Genes in model organisms]
Homo sapiens (human): VAMP1
Mus musculus (house mouse): Vamp1
Rattus norvegicus (rat): Vamp1
Danio rerio (zebrafish): vamp1b

[References]
Gerst JE. SNAREs and SNARE regulators in membrane fusion and exocytosis. Cell Mol Life Sci 55:707-34 (1999) doi:10.1007/s000180050328
